Reaction: 2 H(+) + 6-methylpretetramide + O2 + NADPH = 4-hydroxy-6-methylpretetramide + NADP(+) + H2O
Mass and charge balanced.
Compounds:
- H(+) (MNXM1; mnx:PROTON), H, charge 1, SMILES [H+]
- 6-methylpretetramide (MNXM38883; chebi:132734), C20H14NO6, charge -1, SMILES CC1=C2C=CC=C(O)C2=C(O)C2=C(O)C3=C([O-])C(C(N)=O)=C(O)C=C3C=C12
- O2 (MNXM735438; chebi:15379), O2, charge 0, SMILES O=O
- NADPH (MNXM738702; chebi:57783), C21H26N7O17P3, charge -4, SMILES NC(=O)C1=CN([C@@H]2O[C@H](COP(=O)([O-])OP(=O)([O-])OC[C@H]3O[C@@H](N4C=NC5=C4N=CN=C5N)[C@H](OP(=O)([O-])[O-])[C@@H]3O)[C@@H](O)[C@H]2O)C=CC1
- 4-hydroxy-6-methylpretetramide (MNXM5001; chebi:28464), C20H15NO7, charge 0, SMILES CC1=C2C=CC=C(O)C2=C(O)C2=C(O)C3=C(O)C(C(N)=O)=C(O)C(O)=C3C=C12
- NADP(+) (MNXM5; chebi:58349), C21H25N7O17P3, charge -3, SMILES NC(=O)C1=CC=C[N+]([C@@H]2O[C@H](COP(=O)([O-])OP(=O)([O-])OC[C@H]3O[C@@H](N4C=NC5=C4N=CN=C5N)[C@H](OP(=O)([O-])[O-])[C@@H]3O)[C@@H](O)[C@H]2O)=C1
- H2O (WATER; mnx:WATER), H2O, charge 0, SMILES [H]O[H]

The same reaction in each source database:
- KEGG: 6-Methylpretetramide + NADPH + Oxygen + H+ <=> 4-Hydroxy-6-methylpretetramide + NADP+ + H2O
- MetaCyc: 6-methylpretetramide + NADPH + dioxygen + H+ => 4-hydroxy-6-methylpretetramide + NADP+ + H2O
- Rhea: 6-methylpretetramide + NADPH + O2 + 2 H(+) = 4-hydroxy-6-methylpretetramide + NADP(+) + H2O
- ModelSEED: NADPH + O2 + H+ + 6-Methylpretetramide = H2O + NADP + 4-Hydroxy-6-methylpretetramide

Names: 6-methylpretetramide,NADPH:oxygen oxidoreductase (4-hydroxylating); R05463; 6-methylpretetramide 4-monooxygenase
EC numbers: 1.14.-.-; 1.14.13.232 (6-methylpretetramide 4-monooxygenase)
Source identifiers: KEGG R05463, MetaCyc RXN-17981, Rhea 50008, ModelSEED rxn14053
MetaNetX MNXR109606
